# Cldn5
Organism: Mus musculus
Protein name: Claudin-5

Ligands in cell-cell communication lists:
- Angptl4 (Angiopoietin-related protein 4): listed by ConnectomeDB2025; inferred from the human pair; PMID 21841165